4-hydroxytryptamine kinase
Rhea reaction RHEA:55564

Enzyme classification: EC 2.7.1.222, 4-hydroxytryptamine kinase
Equation: 4-hydroxytryptamine + ATP = norbaeocystin + ADP + H(+)
Left side:
- 4-hydroxytryptamine [4-hydroxytryptamine(1+)]: CHEBI:139069; formula C10H13N2O, charge 1; SMILES [NH3+]CCc1c[nH]c2cccc(O)c12
- ATP [ATP(4−)]: CHEBI:30616; formula C10H12N5O13P3, charge -4; SMILES Nc1ncnc2c1ncn2[C@@H]1O[C@H](COP(=O)([O-])OP(=O)([O-])OP(=O)([O-])[O-])[C@@H](O)[C@H]1O
Right side:
- norbaeocystin [norbaeocystin(1−)]: CHEBI:139070; formula C10H12N2O4P, charge -1; SMILES [NH3+]CCc1c[nH]c2cccc(OP(=O)([O-])[O-])c12
- ADP [ADP(3−)]: CHEBI:456216; formula C10H12N5O10P2, charge -3; SMILES Nc1ncnc2c1ncn2[C@@H]1O[C@H](COP(=O)([O-])OP(=O)([O-])[O-])[C@@H](O)[C@H]1O
- H(+) [hydron]: CHEBI:15378; formula H, charge 1; SMILES [H+]
Reaction SMILES (left to right): [NH3+]CCC1=CNC2=C1/C(O)=C\C=C/2.NC1=NC=NC2=C1N=CN2[C@@H]1O[C@H](COP(=O)([O-])OP(=O)([O-])OP(=O)([O-])[O-])[C@@H](O)[C@H]1O>>[NH3+]CCC1=CNC2=C1C(OP(=O)([O-])[O-])=CC=C2.NC1=NC=NC2=C1N=CN2[C@@H]1O[C@H](COP(=O)([O-])OP(=O)([O-])[O-])[C@@H](O)[C@H]1O.[H+]
Status: approved, chemically balanced.
Gene Ontology function: GO:0140383 4-hydroxytryptamine kinase activity
Cross-references: MetaCyc RXN-19090; KEGG R11933

Enzymes curated in Swiss-Prot (2 proteins, 2 organisms):
- Psilocybe cubensis (Psychedelic mushroom) (Stropharia cubensis): psiK, 4-hydroxytryptamine kinase (P0DPA8; physiological direction left-to-right; experimental; PMID:28763571, PMID:31150155, PMID:32101345, PMID:35583969, PMID:39449146)
- Psilocybe cyanescens: psiK, 4-hydroxytryptamine kinase (A0A286LEZ6; physiological direction left-to-right; by similarity)

Literature: PMID:28763571
